# Periodic genes peaking at 70 to 79% of the cell cycle

Organism: Saccharomyces cerevisiae S288C
Source: Cyclebase 3.0 (Santos et al. 2015, PMID:25378319)

Peak time is given as a percentage of the cycle, counted from cell division.

Genes (43):
- YOL014W (uncharacterized protein): (rank 472, peak 74%)
- PHO3 (acid phosphatase PHO3): (rank 72, peak 79%)
- RTC1 (Rtc1p): (rank 474, peak 78%)
- OCA2 (Oca2p): (rank 374, peak 76%)
- LAF1 (Laf1p): (rank 597, peak 72%)
- ALY1 (Aly1p): (rank 585, peak 73%)
- MYO1 (myosin 1): (rank 215, peak 70%)
- ENB1 (Enb1p): (rank 516, peak 75%)
- AHC1 (Ahc1p): (rank 453, peak 71%)
- HOF1 (formin-binding protein HOF1): (rank 113, peak 71%)
- CDC20 (ubiquitin-protein transferase activating protein CDC20): (rank 105, peak 76%)
- TEM1 (Ras family GTPase TEM1): (rank 274, peak 70%)
- REI1 (Rei1p): (rank 483, peak 74%)
- IQG1 (Iqg1p): (rank 497, peak 70%)
- ATF2 (alcohol O-acetyltransferase): (rank 389, peak 76%)
- MOB1 (Mob1p): (rank 163, peak 70%)
- YML119W (uncharacterized protein): (rank 94, peak 73%)
- POG1 (Pog1p): (rank 377, peak 73%)
- NBA1 (Nba1p): (rank 351, peak 77%)
- ASE1 (Ase1p): (rank 111, peak 70%)
- CHS2 (chitin synthase CHS2): (rank 263, peak 70%)
- MNL2 (putative mannosidase MNL2): (rank 373, peak 75%)
- PBY1 (putative tubulin tyrosine ligase): (rank 553, peak 71%)
- SPL2 (Spl2p): (rank 547, peak 79%)
- RPI1 (Rpi1p): (rank 517, peak 72%)
- RKI1 (ribose-5-phosphate isomerase RKI1): (rank 570, peak 73%)
- MTC6 (Mtc6p): (rank 469, peak 79%)
- TFB3 (TFIIH/NER complex subunit TFB3): (rank 507, peak 76%)
- MYO3 (myosin 3): (rank 414, peak 79%)
- YNL058C (uncharacterized protein): (rank 52, peak 75%)
- TPO1 (polyamine transporter TPO1): (rank 118, peak 74%)
- MMR1 (Mmr1p): (rank 82, peak 70%)
- TDA6 (Tda6p): (rank 372, peak 73%)
- SPO12 (Spo12p): (rank 149, peak 79%)
- TPO3 (spermine transporter): (rank 324, peak 70%)
- PMP1 (proteolipid ATPase): (rank 184, peak 71%)
- NCE102 (Nce102p): (rank 139, peak 71%)
- MATALPHA1 (transcriptional co-activator mating type protein alpha): (rank 75, peak 71%)
- IRC20 (E3 ubiquitin-protein ligase IRC20): (rank 492, peak 78%)
- MRH1 (Mrh1p): (rank 201, peak 79%)
- BUD20 (Bud20p): (rank 541, peak 74%)
- SPS4 (Sps4p): (rank 356, peak 70%)
- YLR297W (uncharacterized protein): (rank 256, peak 78%)

Parent terms: is a Cell-cycle periodic genes (top 600 by Cyclebase rank)
